CRHR2 (corticotropin releasing hormone receptor 2)
Signalling relations curated in SPIKE. Organism: Homo sapiens.

- Member of: SECRETIN receptors (family)